Organism: Homo sapiens

Regulation collected from pathway and interaction resources:
HAS2 (Hyaluronan synthase 2) acts on [this complex] [HPMR; PMID 15632176, 1694723]

Intercellular roles and location: adhesion, cell adhesion, intracellular, plasma membrane, receptor

Target: CD44+ERBB2+EZR
Identifier: complex of P04626_P15311_P16070